A human disease entry

## Genes
- (CELIAC1) HLA-DQA1 (major histocompatibility complex, class II, DQ alpha 1)
- (CELIAC1) HLA-DQB1 (major histocompatibility complex, class II, DQ beta 1)
- (CELIAC3) CTLA4 (cytotoxic T-lymphocyte associated protein 4)
- (CELIAC4) MYO9B (myosin IXB)

## Pathways
- Cell adhesion molecule (CAM) interaction (hsa04514)
- Th17 cell differentiation (hsa04659)
- Th1 and Th2 cell differentiation (hsa04658)
- Antigen processing and presentation (hsa04612)
- Intestinal immune network for IgA production (hsa04672)

This disease is Celiac disease.
KEGG disease H02123
Category: Digestive system disease

Celiac disease is a chronic gluten intolerance that occurs in genetically predisposed individuals. The ingestion of gluten causes chronic inflammation of the small intestinal mucosa, leading to nutrient malabsorption. Susceptibility to celiac disease is strongly associated with particular HLA class II alleles. However, non-HLA genetic factors are likely to be required for the development of the disease. It has been reported that CTLA4 and MYO9B gene polymorphisms are associated with predisposition to celiac disease.

## Classification
- Human diseases in ICD-11 classification > 13 Diseases of the digestive system > Diseases of small intestine > DA95  Coeliac disease

## Cross-references
- ICD-11: DA95
- MeSH: D002446
- OMIM: 212750 609755 609753

## References
- Megiorni F and Pizzuti A. HLA-DQA1 and HLA-DQB1 in Celiac disease predisposition: practical implications of the HLA molecular typing. J Biomed Sci 19:88 (2012) PMID:23050549 [CELIAC1]
- Djilali-Saiah I et al. CTLA-4 gene polymorphism is associated with predisposition to coeliac disease. Gut 43:187-9 (1998) PMID:10189842 [CELIAC3]
- Monsuur AJ et al. Myosin IXB variant increases the risk of celiac disease and points toward a primary intestinal barrier defect. Nat Genet 37:1341-4 (2005) PMID:16282976 [CELIAC4]
